Genomic and non-genomic effects of androgens in the cardiovascular system: clinical implications
Genomic and non-genomic effects of androgens in the cardiovascular system: clinical implications. Angela K. Lucas-Herald, et al. Clin Sci (Lond). 2017 Jul 1;131(13):1405-1418. PMC5736922, F1

(1) The genomic AR signalling involves androgen crossing the plasma membrane, entering the cytoplasm, dissociation of chaperone proteins and binding to the AR. (2) Testosterone induced-ROS generation is followed by an increase in Nox1 and Nox4 mRNA levels and p47phox protein expression. (3) Gas6 signalling induced by testosterone is mediated by phosphorylation of the PI3K/Akt pathway, and an increase of anti-apoptotic Bcl2 family proteins. (4) Hypertrophy induced by testosterone involves recruitment of NFAT through calcineurin activation and GSK-3β inhibition. (5) Testosterone down-regulates the AT2R receptor via AR-mediated ERK1/2 activation. (6) Hypogonadism is shown to decrease nNOS and α-actin expression and increase p38 phosphorylation and caspase 3 cleavage. (7) Testosterone stimulation results in a concurrent increase in the production of H2S, and consequently vasodilation via TRPV4 and large-conductance Ca2+-activated K-channels.

Candidate Homo sapiens genes, from OCR of the figure and alias matching: GPRC6A, NOX1, NOX4, TRPM8
